Beclomethasone dipropionate (USP)
KEGG drug D00689
Also called: Beclometasone dipropionate (JP19); Beclovent (TN); Qnasl (TN); Vanceril (TN)

Properties
  Formula: C28H37ClO7
  Exact mass: 520.2228
  Mol weight: 521.04

Efficacy
  Antiasthmatic, Anti-inflammatory, Glucocorticoid receptor agonist

Diseases
  Asthma
  Allergic rhinitis

Targets
  NR3C1 (GR)

Pathways of the targets
  Neuroactive ligand-receptor interaction (hsa04080)

Metabolism
  Enzyme: CYP3A4

Class
  Anti-inflammatory
  DG01955  Corticosteroid
  DG02068  Glucocorticoid
  Metabolizing enzyme substrate
  DG01633  CYP3A/CYP3A4 substrate
  DG02913  CYP3A4 substrate

Classification
  Anatomical Therapeutic Chemical (ATC) classification > A ALIMENTARY TRACT AND METABOLISM > A07 ANTIDIARRHEALS, INTESTINAL ANTIINFLAMMATORY/ANTIINFECTIVE AGENTS > A07E INTESTINAL ANTIINFLAMMATORY AGENTS > A07EA Corticosteroids acting locally > A07EA07 Beclometasone
  Anatomical Therapeutic Chemical (ATC) classification > D DERMATOLOGICALS > D07 CORTICOSTEROIDS, DERMATOLOGICAL PREPARATIONS > D07A CORTICOSTEROIDS, PLAIN > D07AC Corticosteroids, potent (group III) > D07AC15 Beclometasone
  Anatomical Therapeutic Chemical (ATC) classification > R RESPIRATORY SYSTEM > R01 NASAL PREPARATIONS > R01A DECONGESTANTS AND OTHER NASAL PREPARATIONS FOR TOPICAL USE > R01AD Corticosteroids > R01AD01 Beclometasone
  Anatomical Therapeutic Chemical (ATC) classification > R RESPIRATORY SYSTEM > R03 DRUGS FOR OBSTRUCTIVE AIRWAY DISEASES > R03B OTHER DRUGS FOR OBSTRUCTIVE AIRWAY DISEASES, INHALANTS > R03BA Glucocorticoids > R03BA01 Beclometasone
  USP drug classification > Respiratory Tract/Pulmonary Agents > Anti-inflammatories, Inhaled Corticosteroids > Beclomethasone
  Therapeutic category of drugs in Japan > 1  Agents affecting nervous system and sensory organs > 13  Agents affecting sensory organs > 132  Otic and nasal agents > 1329  Others
  Therapeutic category of drugs in Japan > 2  Agents affecting individual organs > 22  Respiratory organ agents > 229  Miscellaneous > 2290  Miscellaneous
  Therapeutic category of drugs in Japan > 2  Agents affecting individual organs > 24  Hormones > 245  Adrenal hormone preparations > 2459  Others
  Classification of Japanese OTC drugs > Agents for otolaryngologic use > 70 Nasal sprays for inflammation
  Risk category of Japanese OTC drugs > Designated second-class OTC drugs > Inorganic and organic chemicals > Beclometasone dipropionate
  Risk category of Japanese OTC drugs > Second-class OTC drugs > Inorganic and organic chemicals > Beclometasone dipropionate
  Drug groups > Anti-inflammatory > DG01955  Corticosteroid > DG02068  Glucocorticoid > DG00097  Beclometasone
  Drug groups > Metabolizing enzyme substrate > DG01633  CYP3A/CYP3A4 substrate > DG02913  CYP3A4 substrate
  Drug classes > Anti-inflammatory > DG01955  Corticosteroid
  Target-based classification of drugs > Nuclear receptors > Estrogen like receptors > 3-Ketosteroid receptor > NR3C1 (GR)
  Drugs listed in the Japanese Pharmacopoeia > Chemicals
  Drug metabolizing enzymes and transporters [br08309.html] > Drug metabolizing enzymes
  Rx-to-OTC switch list in Japan [br08314.html]

Comment
  Same as: C07813
  Therapeutic category: 1329 2290 2459
  ATC code: A07EA07 D07AC15 R01AD01 R03BA01
  Chemical structure group: DG00097
  Product (DG00097): D00689<JP/US>

Cross-references
  CAS: 5534-09-8
  PubChem: 7847755
  ChEBI: 3002
  LigandBox: D00689
  J-GLOBAL: J7.992H
